MNXR156730: Exchange of CysAspPhe

Reaction: Cystyl-Aspartyl-Phenylalanine (MNXM744676) [side 1] = Cystyl-Aspartyl-Phenylalanine (MNXM744676) [side 2]
Mass and charge balanced. Transport between compartments.

The same reaction in each source database:
- BiGG EX_cysaspphe_e (Exchange of CysAspPhe): Cystyl-Aspartyl-Phenylalanine [model boundary] = Cystyl-Aspartyl-Phenylalanine [extracellular]
